Caption: Reverse methanogenesis pathway supported by the model iMN22HE of M. nitroreducens. As shown, methane is the only carbon source. Through the reverse methanogenesis pathway, most of it is oxidized to carbon dioxide, with a small amount of carbon flux through the reductive acetyl-CoA pathway to generate acetyl-CoA for cell growth. Numbers in italics next to enzymes denote reaction fluxes (mmol gDW−1h−1) calculated under biomass (left) and ATP (right) maximum. Nitrate is the terminal electron acceptor, reduced by the NarGH-Rieske/cytochrome b complex, which drives the reverse methanogenesis in M. nitroreducens. Mcr, methyl-coenzyme M reductase, HdrABC, soluble F420-dependent heterodisulfide reductase, Mtr, methyl-H4MPT: coenzyme M methyltransferase, Cdh, CO dehydrogenase, Fqo, membrane-bound F420H2: quinone oxidoreductase, Nrf, nitrite reductase, F4NR, F420-dependent NADP reductase.
Paper: A Genome-Scale Metabolic Model of Methanoperedens nitroreducens: Assessing Bioenergetics and Thermodynamic Feasibility. Bingqing He, et al. Metabolites. 2022 Apr;12(4):314. PMC9024614, F2
Pathway figure: Genome-Scale Metabolic Model of Methanoperedens nitroreducens: Assessing Bioenergetics and Thermodynamic Feasibility
